IL-10 signaling pathway(JAK1 TYK2 STAT3) ( IL-10 signaling(JAK1 TYK2 STAT3) )

Organism: Homo sapiens
Source: INOH (Pathway Commons 12) P115

PMID: 10851054, 12626585, 10433356

Steps in order:

1. Binding
Reaction: IL-10R2:TYK2 [plasma membrane] + IL-10 [extracellular] + IL-10R1:JAK1 [plasma membrane] => IL-10:JAK1:IL-10R:TYK2 [plasma membrane]
Where:
  IL-10R2:TYK2 = complex of TYK2, TYK2, IL-10R2
  TYK2: any of TYK2
  IL-10R2 (as a complex) = complex of IL-10R2, IL-10R2
  IL-10R2: any of IL10RB
  IL-10 (as a complex) = complex of IL-10, IL-10
  IL-10: any of IL10
  IL-10R1:JAK1 = complex of JAK1, IL-10R1 {form 1}, JAK1
  JAK1: any of JAK1
  IL-10R1 {form 1} = complex of IL-10R1, IL-10R1
  IL-10R1: any of IL10RA
  IL-10:JAK1:IL-10R:TYK2 = complex of JAK1:IL-10R:TYK2 {form 2}, IL-10
  JAK1:IL-10R:TYK2 {form 2} = complex of TYK2, TYK2, IL-10R, JAK1, JAK1
  IL-10R = complex of IL-10R1 {form 1}, IL-10R2
PMID: 10851054, 12626585
Leads to: step 2

2. Autophosphorylation
Reaction: JAK1:IL-10R:TYK2 {form 2} => JAK1:IL-10R:TYK2 {form 1}
Location: plasma membrane
Where:
  JAK1:IL-10R:TYK2 {form 1} = complex of IL-10R, JAK1_p {phosphorylated}, JAK1_p {phosphorylated}, TYK2_p {phosphorylated}, TYK2_p {phosphorylated}
  JAK1_p: any of JAK1
  TYK2_p: any of TYK2
PMID: 15561601, 12040185, 15541651, 9287210
Leads to: step 3

3. Phosphorylation
Reaction: IL-10R1 {form 1} => IL-10R1 {form 2}
Location: integral component of plasma membrane
Catalysed by: TYK2_p {phosphorylated} [extrinsic component of cytoplasmic side of plasma membrane] | JAK1_p {phosphorylated} [extrinsic component of cytoplasmic side of plasma membrane]
Where:
  IL-10R1 {form 2} = complex of IL-10R1_p {phosphorylated at 496, phosphorylated at 446}, IL-10R1_p {phosphorylated at 496, phosphorylated at 446}
  IL-10R1_p: any of IL10RA
PMID: 12626585, 10433356
Leads to: step 4

4. Binding
Reaction: STAT3 [cytosol] + JAK1:IL-10R:TYK2 {form 1} [plasma membrane] => JAK1:IL-10R:TYK2:STAT3 {form 1} [plasma membrane]
Where:
  STAT3: any of STAT3
  JAK1:IL-10R:TYK2:STAT3 {form 1} = complex of TYK2_p {phosphorylated}, STAT3, JAK1_p {phosphorylated}, IL-10R, TYK2_p {phosphorylated}, JAK1_p {phosphorylated}
PMID: 12626585, 10433356
Leads to: step 5

5. Phosphorylation
Reaction: STAT3 => STAT3_p {phosphorylated at 705}
Location: extrinsic component of cytoplasmic side of plasma membrane
Catalysed by: TYK2_p {phosphorylated} | JAK1_p {phosphorylated}
Where:
  STAT3_p: any of STAT3
PMID: 12626585, 10433356
Leads to: step 6

6. Dissociation
Reaction: JAK1:IL-10R:TYK2:STAT3 {form 2} [plasma membrane] => JAK1:IL-10R:TYK2 {form 1} [plasma membrane] + STAT3_p {phosphorylated at 705} [cytosol]
Where:
  JAK1:IL-10R:TYK2:STAT3 {form 2} = complex of JAK1_p {phosphorylated}, STAT3_p {phosphorylated at 705}, TYK2_p {phosphorylated}, IL-10R, JAK1_p {phosphorylated}, TYK2_p {phosphorylated}
PMID: 15561601
Leads to: step 7

7. Binding
Reaction: STAT3_p {phosphorylated at 705} + STAT3_p {phosphorylated at 705} => STAT3 homodimer
Location: cytosol
Where:
  STAT3 homodimer = complex of STAT3_p {phosphorylated at 705}, STAT3_p {phosphorylated at 705}
PMID: 12040185
Leads to: step 8

8. Translocation
Reaction: STAT3 homodimer [cytosol] => STAT3 homodimer [nucleus]
PMID: 12040185
Leads to: step 10, step 9

9. Binding
Reaction: SIE (IGS_0000019) (DNA) [chromatin] + STAT3 homodimer [nucleus] => STAT3 homodimer:SIE [nucleus]
Where:
  STAT3 homodimer:SIE = complex of STAT3 homodimer, SIE (IGS_0000019) (DNA)
PMID: 12040185

10. Binding
Reaction: STAT3 homodimer [nucleus] + GAS (IGS_0000018) (DNA) [chromatin] => STAT3 homodimer:GAS [nucleus]
Where:
  STAT3 homodimer:GAS = complex of GAS (IGS_0000018) (DNA), STAT3 homodimer
PMID: 12040185

Genes (8): IGS_0000018, IGS_0000019, IL10, IL10RA, IL10RB, JAK1, STAT3, TYK2